Benzoate degradation via CoA ligation (pae00632)

Organism: Pseudomonas aeruginosa PAO1
Source: PAMDB

Proteins:
Acetyl-CoA acetyltransferase (atoB, PA2001); Succinate dehydrogenase flavoprotein subunit (sdhA, PA1583); Succinate dehydrogenase iron-sulfur subunit (sdhB, PA1584)

Metabolites:
3-Hydroxybutyryl-CoA; Acetic acid; Acetoacetyl-CoA; Acetyl-CoA; Coenzyme A; Fumaric acid; Hydrogen ion; Hydroquinone; NADP; NADPH; Phosphate; Quinone; Succinic acid; Water